benzoquinone imine and acylglucuronide metabolites
Key event 1814, AOP-Wiki

Level of organisation: Molecular
Downstream events: Increase, Mitochondrial dysfunction; Immune cell activation

Part of:
- Immune mediated hepatitis (AOP 362, as molecular initiating event)